Pathway: 1,6-anhydro-N-acetylmuramate degradation
Organism: Shewanella denitrificans (strain OS217 / ATCC BAA-1090 / DSM 15013)

Class: Amino-sugar metabolism

Member: Anhydro-N-acetylmuramic acid kinase, gene anmK (Sden_2812), UniProt Q12KD5, EC 2.7.1.170
  1,6-anhydro-N-acetyl-beta-muramate + ATP + H2O = N-acetyl-D-muramate 6-phosphate + ADP + H(+) [RHEA:24952]
  Evidence for the pathway: by sequence model
